# Signal peptidase complex subunit 1 (gene SPCS1, UniProt Q9Y6A9, HMDBP02974, locus 3p21.1); also called Microsomal signal peptidase 12 kDa subunit, SPase 12 kDa subunit

Organism: Homo sapiens
Type: enzyme
Location: Endoplasmic reticulum membrane; Multi-pass membrane protein; Microsome membrane; Multi- pass membrane protein
General function: Involved in peptidase activity
Specific function: Component of the microsomal signal peptidase complex which removes signal peptides from nascent proteins as they are translocated into the lumen of the endoplasmic reticulum
Domains: SPC12 (PF06645)

## Associated metabolites
N6,N6,N6-Trimethyl-L-lysine; Biocytin

## Pathways
Biotin Metabolism (SMP00066); Biotinidase Deficiency (SMP00174); Multiple carboxylase deficiency, neonatal or early onset form (SMP00564)

## Gene Ontology
Component: protein complex; integral to membrane; intrinsic to membrane; membrane part; signal peptidase complex; cell part; macromolecular complex
Function: catalytic activity; peptidase activity; hydrolase activity
Process: peptide metabolic process; metabolic process; cellular metabolic process; signal peptide processing

## References
PMID 14702039, PMID 15489334, PMID 11042152, PMID 8632014